Reaction: 2 reduced [adrenodoxin] (MNXM1091352) + all-trans-retinol (MNXM1363773) + O2 (MNXM735438) = 2 oxidized [adrenodoxin] (MNXM1091353) + all-trans-3,4-didehydroretinol (MNXM731526) + 2 H2O (WATER)
Not balanced or not checked.
Compounds:
- reduced [adrenodoxin] (MNXM1091352; rheaG:9998)
- all-trans-retinol (MNXM1363773; chebi:17336), C20H30O, charge 0, SMILES CC1=C(/C=C/C(C)=C/C=C/C(C)=C/CO)C(C)(C)CCC1
- O2 (MNXM735438; chebi:15379), O2, charge 0, SMILES O=O
- oxidized [adrenodoxin] (MNXM1091353; rheaG:9999)
- all-trans-3,4-didehydroretinol (MNXM731526; chebi:132246), C20H28O, charge 0, SMILES CC1=C(/C=C/C(C)=C/C=C/C(C)=C/CO)C(C)(C)CC=C1
- H2O (WATER; mnx:WATER), H2O, charge 0, SMILES [H]O[H]

The same reaction in each source database:
- Rhea: all-trans-retinol + 2 reduced [adrenodoxin] + O2 + 2 H(+) = all-trans-3,4-didehydroretinol + 2 oxidized [adrenodoxin] + 2 H2O

Names: all-trans-retinol 3,4-desaturase
EC numbers: 1.14.19.53 (all-trans-retinol 3,4-desaturase)
Source identifiers: Rhea 50292
MetaNetX MNXR169476
